Pathway figure: Aspirin Actions in Treatment of NSAID-Exacerbated Respiratory Disease
Paper: Aspirin Actions in Treatment of NSAID-Exacerbated Respiratory Disease. Esha Sehanobish, et al. Front Immunol. 2021;12:695815. PMC8297972, F1
Candidate Homo sapiens genes, from OCR of the figure and alias matching: MT-CO1, FPR2, IL33

Caption: The potential mechanisms of aspirin action in N-ERD. (A) Aspirin acetylates and completely inhibits COX-1. As a result of long-term, high-dose aspirin treatment, there is a reduction in the level of PGD2. (B) Aspirin acetylates COX-2. Acetylation of COX-2 results in the production of 15(R)-HETE, leading to generation of 15-epi-lipoxins from arachidonic acid and resolvins from DHA and EPA. Lipoxins and resolvins bind to ALX/FPR2 on ILC2, T, B, and NK cells leading to decreased inflammation. Lipoxins also exert antifibrotic effects by reducing the expression of VEGF. Resolvins act on ALX/FPR2 on macrophages and PMN and promote the resolution of the allergic reaction. (C) Aspirin may inhibit the activation of NF-κB. Aspirin potentially binds to IKK-β (IκB Kinase) and inhibits the degradation of IκB, resulting in inhibition of the NF-κB pathway. (D) Inhibition of high mobility group box 1 protein (HMGB1). Aspirin directly binds and inhibits HMGB1 and subsequently leads to the inhibition of the downstream pro-inflammatory activating signaling pathway via NF-ĸB. DHA, Docosahexaenoic acid; EPA, Eicosapentaenoic acid; ILC2, innate lymphoid type 2 cells; M, macrophage; L, lymphocyte; NK. Natural Killer; PMN, Polymorphonuclear; UB, ubiquitin; P, Phosphate.
